# HCMV membrane glycoprotein US11
KEGG ortholog K22786
Symbol: US11

## Pathways
Human cytomegalovirus infection (map05163)

## Networks
Human cytomegalovirus (HCMV) (nt06167)
HCMV US2/11 to antigen processing and presentation by MHC class I molecules (N00418)

## Functional classification
KEGG Orthology (KO) > Brite Hierarchies > Viral protein families > Viral proteins
Viral proteins > dsDNA viruses > Human cytomegalovirus (Human herpesvirus 5)

## References
Lee SO et al. Functional dissection of HCMV US11 in mediating the degradation of MHC class I molecules. Biochem Biophys Res Commun 330:1262-7 (2005) PMID:15823579
